Paeoniae Radix Alba in the Treatment of Non-alcoholic Fatty Liver Disease Based on Sequential Metabolites Identification Approach, Network Pharmacology, and Binding Affinity Measurement
Mechanism of Paeoniae Radix Alba in the Treatment of Non-alcoholic Fatty Liver Disease Based on Sequential Metabolites Identification Approach, Network Pharmacology, and Binding Affinity Measurement. Zhiqiang Luo, et al. Front Nutr. 2021;8:677659. PMC8481579, F4

PRA key components-major hubs–main pathways network. Green diamonds represent each component (prototype/metabolite) in PRA; round pink nodes represent putative targets of PRA components; round red nodes represent known therapeutic targets for HP; round yellow nodes represent both putative targets of PRA components and known therapeutic targets for HP, and targets circled in blue represent those important hubs involved in the progression of PRA acting on HP; blue rectangles represent top 10 pathways from enrichment analysis of major targets, and blue rectangle circled in red represent the most significant pathway; edges represent interactions among PRA key components, putative targets, known therapeutic targets for the treatment of HP, and main pathways.
